Caption: The packaging constructs (A) were created by inserting the gag/pro-pol coding region from pNL4-3 in pCDNA3 between the human cytomegalovirus immediate early promoter and the bovine growth hormone poly A signal (BGHpA). The plasmid pGP/HIV-1 350 RRE contains the HIV-1 RRE; while pGP/1-4xCTE contains either 1-, 2- or 4-copies of MPMV CTE, respectively. The RRE or CTE sequences were inserted between the gag/pro-pol coding sequence and the BGHpA signal. The gene transfer vectors (B) are derivatives of pN-GIT72 or pN- EF1α-EGFP-WPRE. They were modified to contain 1-, 2- or 4- copies of CTE. The HIV-1 RRE in pN- EF1α-EGFP-WPRE was replaced with the 1045 nt SIVmac239 RRE to create pN- EF1α-EGFP-1x-4x CTE/SIV RRE. The vector pN- EF1α-EGFP-2A-M10- 4xCTE /SIV RRE is similar to pN- EF1α-EGFP-4xCTE/SIV RRE, but contains EGFP-2A-M10 fusion protein instead of only EGFP. FS: frame-shift mutation; 5′ss: 5′ splice site; 3′ss: 3′ splice site, ΔΨ : deletion in encapsidation signal; IRES: encephalomyocarditis virus internal ribosome entry site; 2A: foot and mouth disease virus 2A protease cleavage factor; CPPT/CTS: central polypurine tract/central termination sequence.
Paper: Rev-Free HIV-1 Gene Delivery System for Targeting Rev-RRE-Crm1 Nucleocytoplasmic RNA Transport Pathway. Narasimhachar Srinivasakumar. PLoS One. 2011;6(12):e28462. PMC3229575, F1
Pathway figure: Rev-Free HIV-1 Gene Delivery System for Targeting Rev-RRE-Crm1 Nucleocytoplasmic RNA Transport Pathway
